ETR-Quinones (cpd27012) in ModelSEED biochemistry

formula C6O2R4, charge 0; SMILES *C1=C(*)C(=O)C(*)=C(*)C1=O

Synonyms: an electron-transfer quinone

MetaCyc ETR-Quinones

Formed in:
- H+ + Nitrate + ETR-Quinols <=> H2O + Nitrite + ETR-Quinones (rxn21509, EC 1.7.5.1)
- ETR-Quinols + 2 Oxidized-ferredoxins <=> 2 H+ + ETR-Quinones + 2 Reduced-ferredoxins (rxn41077)
- O2 [inside] + 5 H+ [inside] + 2 ETR-Quinols [inside] <=> 2 H2O [inside] + 5 H+ [outside] + 2 ETR-Quinones [inside] (rxn42964, EC 7.1.1.c)
- O2 + Methane + ETR-Quinols <=> H2O + Methanol + ETR-Quinones (rxn46170)
- 2 Cytochromes-C-Oxidized [outside] + ETR-Quinols [inside] <=> 2 H+ [inside] + 2 Cytochromes-C-Reduced [outside] + ETR-Quinones [inside] (rxn47873)
- ETR-Quinols + Oxidized-Factor-F420 <=> ETR-Quinones + Reduced-Factor-F420 (rxn48254, EC 1.1.98.4)
- ETR-Quinols + CoxE-[CoxF-Cu2+] <=> ETR-Quinones + CoxE-[CoxF-Cu+] (rxn57522)
- 2 NAD + ETR-Quinols + 2 Reduced-flavodoxins <=> 2 NADH + 2 H+ + ETR-Quinones + 2 Flavodoxins-Semiquinones (rxn57613)
- O2 [inside] + 4 H+ [inside] + 2 ETR-Quinols [inside] <=> 2 H2O [inside] + 4 H+ [outside] + 2 ETR-Quinones [inside] (rxn58802)
- 3 H+ [inside] + Nitrate [inside] + ETR-Quinols [inside] <=> H2O [inside] + 2 H+ [outside] + Nitrite [inside] + ETR-Quinones [inside] (rxn58849)
- O2 + ETR-Quinols + butane <=> H2O + ETR-Quinones + (2R)-2-butanol (rxn59487)
- ATP + S + ETR-Quinols + cytidylyl molybdenum cofactor (trioxo) <=> ADP + Phosphate + H+ + ETR-Quinones + cytidylyl molybdenum cofactor (sulfo-dioxo) (rxn59558)
- O2 + n-pentane + ETR-Quinols <=> H2O + ETR-Quinones + (2R)-2-pentanol (rxn60250)
Consumed in:
- H2O + D-Alanine + ETR-Quinones <=> NH3 + Pyruvate + ETR-Quinols (rxn19385, EC 1.4.5.-)
- S-Dihydroorotate + ETR-Quinones <=> Orotate + ETR-Quinols (rxn19489, EC 1.3.5.2)
- D-Lactate + ETR-Quinones <=> Pyruvate + ETR-Quinols (rxn19575, EC 1.1.-.-)
- H+ + H2S + ETR-Quinones <=> S + ETR-Quinols (rxn20673, EC 1.8.5.4)
- H2O + D-Amino-Acids + ETR-Quinones <=> NH3 + 2-Oxo-carboxylates + ETR-Quinols (rxn21474, EC 1.4.5.1)
- Formate + H+ + ETR-Quinones <=> CO2 + ETR-Quinols (rxn21537, EC 1.1.5.6, 1.17.5.3)
- 9,9'-Di-cis-zeta-carotene + ETR-Quinones <=> 7,9,9'-tricis-Neurosporene + ETR-Quinols (rxn21668)
- 7,9,9'-tricis-Neurosporene + ETR-Quinones <=> 7,9,7',9'-Tetra-cis-lycopene + ETR-Quinols (rxn21697)
- 9,9'-Di-cis-zeta-carotene + 2 ETR-Quinones <=> 7,9,7',9'-Tetra-cis-lycopene + 2 ETR-Quinols (rxn22652, EC 1.3.5.6)
- NADPH + H+ + ETR-Quinones <=> NADP + ETR-Quinols (rxn26027, EC 1.6.5.10)
- 2 H+ + 2 e- + ETR-Quinones <=> ETR-Quinols (rxn26195)
- Glycerol-3-phosphate + ETR-Quinones <=> Glycerone-phosphate + ETR-Quinols (rxn26196, EC 1.1.5.3)
- Glycolate + ETR-Quinones <=> Glyoxalate + ETR-Quinols (rxn40571, EC 1.1.99.14)
- H2S + 2 ETR-Quinones + DsrC-L-Cysteine <=> 2 ETR-Quinols + DsrC-trisulfides (rxn40961, EC 1.8.5.M1)
- H2O + 2 ETR-Quinones + (-)-DCA-C <=> H+ + 2 ETR-Quinols + (-)-DCA-CC (rxn41012, EC 1.1.5.h)
- L-Proline + ETR-Quinones <=> H+ + 1-Pyrroline-5-carboxylate + ETR-Quinols (rxn41295)
- GSH + H+ + H2S + ETR-Quinones <=> S-Sulfanylglutathione + ETR-Quinols (rxn41556, EC 1.8.5.8)
- Succinate + ETR-Quinones <=> Fumarate + ETR-Quinols (rxn41717)
- H+ + Sulfite + H2S + ETR-Quinones <=> H2S2O3 + ETR-Quinols (rxn41811, EC 1.8.5.5)
- ETR-Quinones + (+)-DCA-C <=> ETR-Quinols + (+)-DCA-CL (rxn42419)
- ETR-Quinones + (-)-DCA-C <=> ETR-Quinols + (-)-DCA-CL (rxn42777)
- D-Glucose [outside] + 2 H+ [inside] + ETR-Quinones [inside] <=> 2 H+ [outside] + Gluconolactone [outside] + ETR-Quinols [inside] (rxn42829, EC 1.1.5.9)
- H2O + Aldehydes + ETR-Quinones <=> Carboxylates + ETR-Quinols (rxn42876, EC 1.2.5.2)
- NADH + H+ + ETR-Quinones <=> NAD + ETR-Quinols (rxn43132, EC 1.6.5.11)
- H2O + ETR-Quinones + Protein-L-methionine <=> ETR-Quinols + Protein-L-methionine-S-S-oxides (rxn43483)
- beta-Zeacarotene + ETR-Quinones <=> gamma-Carotene + ETR-Quinols (rxn43629, EC 1.3.5.6)
- Choline + ETR-Quinones <=> Betaine aldehyde + ETR-Quinols (rxn44464)
- H2O + 2 ETR-Quinones + (+)-DCA-C <=> H+ + 2 ETR-Quinols + (+)-DCA-CC (rxn44706, EC 1.1.5.i)
- H2O + ETR-Quinones + Protein-L-methionine <=> ETR-Quinols + Protein-L-methionine-R-S-oxides (rxn44756)
- (S)-4-Hydroxymandelate + ETR-Quinones <=> 4-Hydroxybenzoylformate + ETR-Quinols (rxn44763)
- Betaine aldehyde hydrate + ETR-Quinones <=> H+ + BET + ETR-Quinols (rxn44824)
- ETR-Quinones + (-)-dehydrodiconiferyl acid aldehyde gem-diol <=> H+ + ETR-Quinols + (-)-DCA-CC (rxn45406)
- n-Butanol + ETR-Quinones <=> Butanal + ETR-Quinols (rxn45444, EC 1.1.5.11)
- 2-Hydroxybutyrate + ETR-Quinones <=> 2-Oxobutyrate + ETR-Quinols (rxn45716)
- ETR-Quinones + (+)-dehydrodiconiferyl acid gem-diol <=> H+ + ETR-Quinols + (+)-DCA-CC (rxn46629)
- trans-4-Hydroxy-L-proline + ETR-Quinones <=> H+ + 3-Hydroxy-L-1-pyrroline-5-carboxylate + ETR-Quinols (rxn46807, EC 1.5.5.3)
- H2O + CO + ETR-Quinones <=> CO2 + H+ + ETR-Quinols (rxn47055, EC 1.2.5.3)
- Neurosporene + ETR-Quinones <=> Lycopene + ETR-Quinols (rxn47303)
- H+ + ETR-Quinones + NADH-P-OR-NOP <=> ETR-Quinols + NAD-P-OR-NOP (rxn47364)
- L-Lactate + ETR-Quinones <=> Pyruvate + ETR-Quinols (rxn47983)
- (R)-2-Hydroxyacid + ETR-Quinones <=> H+ + 2-Oxo acid + ETR-Quinols (rxn48157, EC 1.1.5.10)
- L-Malate + ETR-Quinones <=> Oxaloacetate + ETR-Quinols (rxn48263)
- ETR-Quinones + a [reduced DsbB protein] <=> ETR-Quinols + an [oxidized DsbB protein] (rxn57345)
- H2 + ETR-Quinones <=> ETR-Quinols (rxn57499)
- (S)-2-Hydroxyglutarate + ETR-Quinones <=> 2-Oxoglutarate + ETR-Quinols (rxn57719)
- ETR-Quinones + a [reduced DsbA protein] <=> ETR-Quinols + an [oxidized DsbA protein] (rxn58272)
- ETR-Quinones + a [disulfide-bond carrier protein] with reduced L-cysteine residues <=> ETR-Quinols + a [disulfide-bond carrier protein] carrying a disulfide bond (rxn58337)
- Choline [inside] + ETR-Quinones [outside] <=> Betaine aldehyde [inside] + ETR-Quinols [outside] (rxn58381)
- S-Dihydroorotate [inside] + ETR-Quinones [outside] <=> Orotate [inside] + ETR-Quinols [outside] (rxn58413)
- H2O [outside] + ETR-Quinones [inside] + Protein-L-methionine [outside] <=> ETR-Quinols [inside] + Protein-L-methionine-R-S-oxides [outside] (rxn58461)
- H2O [inside] + D-Alanine [inside] + ETR-Quinones [outside] <=> NH3 [inside] + Pyruvate [inside] + ETR-Quinols [outside] (rxn58535)
- Betaine aldehyde hydrate [inside] + ETR-Quinones [outside] <=> H+ [inside] + BET [inside] + ETR-Quinols [outside] (rxn58537)
- Glycerol-3-phosphate [inside] + ETR-Quinones [outside] <=> Glycerone-phosphate [inside] + ETR-Quinols [outside] (rxn58546)
- D-Lactate [inside] + ETR-Quinones [outside] <=> Pyruvate [inside] + ETR-Quinols [outside] (rxn58561)
- Succinate [inside] + ETR-Quinones [outside] <=> Fumarate [inside] + ETR-Quinols [outside] (rxn58573)
- NADPH [inside] + H+ [inside] + ETR-Quinones [outside] <=> NADP [inside] + ETR-Quinols [outside] (rxn58576)
- 2-Hydroxybutyrate [inside] + ETR-Quinones [outside] <=> 2-Oxobutyrate [inside] + ETR-Quinols [outside] (rxn58578)
- H+ [inside] + ETR-Quinones [outside] + NADH-P-OR-NOP [inside] <=> ETR-Quinols [outside] + NAD-P-OR-NOP [inside] (rxn58611)
- L-Proline [inside] + ETR-Quinones [outside] <=> H+ [inside] + 1-Pyrroline-5-carboxylate [inside] + ETR-Quinols [outside] (rxn58625)
- ProtoporphyrinogenIX [inside] + 3 ETR-Quinones [outside] <=> Protoporphyrin [inside] + 3 ETR-Quinols [outside] (rxn58665)
- L-Lactate [inside] + ETR-Quinones [outside] <=> Pyruvate [inside] + ETR-Quinols [outside] (rxn58669)
- L-Malate [inside] + ETR-Quinones [outside] <=> Oxaloacetate [inside] + ETR-Quinols [outside] (rxn58723)
- H2O [outside] + ETR-Quinones [inside] + Protein-L-methionine [outside] <=> ETR-Quinols [inside] + Protein-L-methionine-S-S-oxides [outside] (rxn58729)
- trans-4-Hydroxy-L-proline [inside] + ETR-Quinones [outside] <=> H+ [inside] + 3-Hydroxy-L-1-pyrroline-5-carboxylate [inside] + ETR-Quinols [outside] (rxn58741)
- Glycolate [inside] + ETR-Quinones [outside] <=> Glyoxalate [inside] + ETR-Quinols [outside] (rxn58753)
- H2O [inside] + D-Amino-Acids [inside] + ETR-Quinones [outside] <=> NH3 [inside] + 2-Oxo-carboxylates [inside] + ETR-Quinols [outside] (rxn58781)
- NADH [inside] + H+ [inside] + ETR-Quinones [outside] <=> NAD [inside] + ETR-Quinols [outside] (rxn58788)
- H2S + ETR-Quinones <=> ETR-Quinols + Polysulfides (rxn59007)
- 2 H+ [inside] + 2 e- [outside] + ETR-Quinones [outside] <=> ETR-Quinols [outside] (rxn59203)
- 2 H+ [outside] + 2 e- [inside] + ETR-Quinones [inside] <=> ETR-Quinols [inside] (rxn59241)
- FADH2 + ETR-Quinones <=> FAD + ETR-Quinols (rxn59521)